Text mining of the figure suggests these Mus musculus genes: Ve, Apk, Im1

Caption: A brief comparison of NAFLD/NASH prevention and therapy between astaxanthin and vitamin E. First, astaxanthin is more effective than vitamin E in improving steatosis by suppressing lipid accumulation. Second, astaxanthin is superior to vitamin E with respect to suppressing the MAPK pathway and NF-κB activation and induces a strong shift of M2 macrophage polarization, which ultimately reverses hepatic steatosis, inflammation, and insulin resistance. Most importantly, as a result of M1/M2 transformation, astaxanthin can reduce hepatic stellate cell (HSC) activation and ameliorate hepatic fibrosis. Black arrow: : induction, : inhibition, : no change; Red arrow: : inhibition compared with vitamin E, : more significant induction/inhibition effect compared with vitamin E.
Paper: Micronutrient Antioxidants and Nonalcoholic Fatty Liver Disease. Guanliang Chen, et al. Int J Mol Sci. 2016 Sep;17(9):1379. PMC5037659, F2
Pathway figure: Brief comparison of NAFLD/NASH prevention and therapy between astaxanthin and vitamin E
